CD8B (CD8 subunit beta)
Homo sapiens, PhosphoSitePlus regulatory sites

Protein type: Membrane protein, integral
UniProt: P10966-4

Modified sites with a known effect (1):
- K215 ubiquitylation: KFNIVCLkISGFTTC | function: receptor internalization, induced; protein degradation | PMID 18490743
